Polypeptide chain elongation in Staphylococcus aureus (strain COL)

Class: Protein biosynthesis

Member: Elongation factor P, gene efp (SACOL1587), UniProt Q5HFN0
  Location: Cytoplasm
  Function: Involved in peptide bond synthesis. Stimulates efficient translation and peptide-bond synthesis on native or reconstituted 70S ribosomes in vitro. Probably functions indirectly by altering the affinity of the ribosome for aminoacyl-tRNA, thus increasing their reactivity as acceptors for peptidyl transferase.
  Evidence for the pathway: by sequence model
